Pathway figure: Proposed model on the cross-talk between HGF/c-Met and SphK1/S1P/Spns2/S1P1signaling axis in HGF-mediated lamellipodia formation
Paper: Role of Sphingosine Kinase 1 and S1P Transporter Spns2 in HGF-mediated Lamellipodia Formation in Lung Endothelium. Panfeng Fu, et al. J Biol Chem. 2016 Dec 30;291(53):27187-27203. PMC5207147, F13
Automatic matches of the figure's words to Homo sapiens gene names (unchecked): HGF, SPHK1, SPNS2

Caption: Proposed model on the cross-talk between HGF/c-Met and SphK1/S1P/Spns2/S1P1signaling axis in HGF-mediated lamellipodia formation. In this model, HGF initiates activation of its receptor c-Met, which initiates phosphorylation of ERK and Akt. Activation of ERK by HGF stimulates SphK1 phosphorylation, which in turn converts sphingosine into S1P. HGF-mediated activation of PI3K/Akt pathway phosphorylates S1P transporter, Spns2, which facilitates efflux of intracellular S1P to extracellular milieu. The secreted S1P binds to its receptor S1P1 to initiate downstream pathways mediating lamellipodia formation of lung ECs. This proposed schema is a static model and does not convey the possibility that in a dynamic model the interacting partners might function differently over time.
